Regulon: LndYR regulon
Organism: Actinosynnema mirum DSM 43827
Source: RegPrecise 3
Regulator type: Transcription factor
Size: 3 genes in 1 operons
Method: comparative genomics reconstruction; positions are relative to the first gene's start codon
Biological process: Antibiotic resistance
Regulator family: GntR/Others
Regulator locus tag: Amir_6371
Regulog: LndYR - Frankineae/Propionibacterineae/Pseudonocardiaceae

Regulated operons:
- lndYR-lndWA-lndWP. Site: GGTGTACCTGTTATCTAGTGTCTT at -53 (score 3.8). Genes: lndYR (Amir_6371): Transcriptional regulator of landomycin production, GntR family; lndWA (Amir_6370): Landomycin ABC transporter, ATP-binding protein; lndWP (Amir_6369): Landomycin ABC transporter, permease protein.
